# SO4326 regulon

Organism: Shewanella halifaxensis HAW-EB4
Source: RegPrecise 3
Regulator type: Transcription factor
Regulation mode: repressor
Size: 3 genes in 1 operons
Method: comparative genomics reconstruction; positions are relative to the first gene's start codon

Regulated operons:
- vexR-vexB-vexA. Site: ATGAATGAACGTTCATTCAT at 15 (score 7.6). Genes: vexR (Shal_3931): putative bile resistance transcriptional regulator VexR, TetR family; vexB (Shal_3932): Probable Co/Zn/Cd efflux system membrane fusion protein; vexA (Shal_3933): Cation/multidrug efflux pump.

Biological process: Multidrug resistance
Regulator family: TetR
Regulator locus tag: Shal_3931
Regulog: SO4326 - Shewanellaceae
